iAT_PLT_636: Fatty Acid Metabolism
Organism: Homo sapiens
1 reaction and 2 genes.

reaction | equation | compartment | EC | gene rule | PMID
ACCOAC: Acetyl-CoA carboxylase | Acetyl-CoA + ATP + Bicarbonate -> ADP + H+ + Malonyl CoA + Phosphate | cytosol | 6.4.1.2 | ACACB or ACACA | -

Genes: ACACB, ACACA